EC 1.1.1.262: 4-hydroxythreonine-4-phosphate dehydrogenase

Other names: 4-(phosphohydroxy)-L-threonine dehydrogenase; L-threonine 4-phosphate dehydrogenase; NAD(+)-dependent threonine 4-phosphate dehydrogenase
Class: Oxidoreductases (EC 1.-.-.-) > Acting on the CH-OH group of donors (EC 1.1.-.-) > With NAD(+) or NADP(+) as acceptor (EC 1.1.1.-)
Reaction catalysed:
- 4-(phosphooxy)-L-threonine + NAD(+) = 3-amino-2-oxopropyl phosphate + CO2 + NADH
Rhea reactions: 4-(phosphooxy)-L-threonine + NAD(+) = 3-amino-2-oxopropyl phosphate + CO2 + NADH (RHEA:32275)
Comments:
- The enzyme is part of the biosynthesis pathway of the cofactor pyridoxal 5'-phosphate found in anaerobic bacteria.
Cofactors recorded on its proteins: Zn(2+) (124), Mg(2+) (124), Co(2+) (124), a divalent metal cation (14)
Pathways recorded on its proteins:
- Cofactor biosynthesis; pyridoxine 5'-phosphate biosynthesis; pyridoxine 5'-phosphate from D-erythrose 4-phosphate (138)

Swiss-Prot proteins (138 in 136 organisms):
- Acidithiobacillus ferrooxidans (strain ATCC 23270 / DSM 14882 / CIP 104768 / NCIMB 8455) (Ferrobacillus ferrooxidans (strain ATCC 23270)): pdxA (B7J3R1)
- Acidithiobacillus ferrooxidans (strain ATCC 53993 / BNL-5-31) (Leptospirillum ferrooxidans (ATCC 53993)): pdxA (B5EL82)
- Agrobacterium fabrum (strain C58 / ATCC 33970) (Agrobacterium tumefaciens (strain C58)): pdxA (Q8UGD4)
- Aquifex aeolicus (strain VF5): pdxA (O67019)
- Aromatoleum aromaticum (strain DSM 19018 / LMG 30748 / EbN1) (Azoarcus sp. (strain EbN1)): pdxA (Q5P7J0)
- Azoarcus olearius: pdxA (A1K9J6)
- Bacteroides thetaiotaomicron (strain ATCC 29148 / DSM 2079 / JCM 5827 / CCUG 10774 / NCTC 10582 / VPI-5482 / E50): pdxA (Q89ZK3)
- Beijerinckia indica subsp. indica (strain ATCC 9039 / DSM 1715 / NCIMB 8712): pdxA (B2IDU5)
- Bradyrhizobium diazoefficiens (strain JCM 10833 / BCRC 13528 / IAM 13628 / NBRC 14792 / USDA 110): pdxA (Q89MT9)
- Brucella melitensis biotype 1 (strain ATCC 23456 / CCUG 17765 / NCTC 10094 / 16M): pdxA (P65680)
- Brucella suis biovar 1 (strain 1330): pdxA (P65681)
- Burkholderia vietnamiensis (strain G4 / LMG 22486) (Burkholderia cepacia (strain R1808)): pdxA (A4JHP8)
- Campylobacter fetus subsp. fetus (strain 82-40): pdxA (A0RNS3)
- Campylobacter jejuni (strain RM1221): pdxA (Q5HTM4)
- Campylobacter jejuni subsp. jejuni serotype O:2 (strain ATCC 700819 / NCTC 11168): pdxA (Q9PN58)
- Campylobacter jejuni subsp. jejuni serotype O:23/36 (strain 81-176): pdxA (A1W0M2)
- Campylobacter jejuni subsp. jejuni serotype O:6 (strain 81116 / NCTC 11828): pdxA (A8FMU4)
- Caulobacter vibrioides (strain ATCC 19089 / CIP 103742 / CB 15) (Caulobacter crescentus): pdxA (Q9A7N4)
- Chromobacterium violaceum (strain ATCC 12472 / DSM 30191 / JCM 1249 / CCUG 213 / NBRC 12614 / NCIMB 9131 / NCTC 9757 / MK): pdxA (Q7NQA9)
- Citrobacter koseri (strain ATCC BAA-895 / CDC 4225-83 / SGSC4696): pdxA (A8ALP8)
- Colwellia psychrerythraea (strain 34H / ATCC BAA-681) (Vibrio psychroerythus): pdxA (Q47VJ9)
- Cupriavidus pinatubonensis (strain JMP 134 / LMG 1197) (Cupriavidus necator (strain JMP 134)): pdxA (Q475Q2)
- Desulfatibacillum aliphaticivorans: pdxA (B8FEI1)
- Desulforapulum autotrophicum (strain ATCC 43914 / DSM 3382 / VKM B-1955 / HRM2) (Desulfobacterium autotrophicum): pdxA (C0QBU5)
- Desulfosudis oleivorans (strain DSM 6200 / JCM 39069 / Hxd3) (Desulfococcus oleovorans): pdxA (A8ZUN0)
- Ectopseudomonas mendocina (strain ymp) (Pseudomonas mendocina): pdxA (A4XZJ3)
- Enterobacter agglomerans (Erwinia herbicola) (Pantoea agglomerans): pdxA (Q47824)
- Enterobacter sp. (strain 638): pdxA (A4W6F8)
- Erwinia tasmaniensis (strain DSM 17950 / CFBP 7177 / CIP 109463 / NCPPB 4357 / Et1/99): pdxA (B2VGP9)
- Erythrobacter litoralis (strain HTCC2594): pdxA (Q2N8X0)
- Escherichia coli (strain 55989 / EAEC): pdxA (B7L4H5)
- Escherichia coli (strain ATCC 8739 / DSM 1576 / NBRC 3972 / NCIMB 8545 / WDCM 00012 / Crooks): pdxA (B1IRC4)
- Escherichia coli (strain K12 / DH10B): pdxA (B1XC53)
- Escherichia coli (strain K12 / MC4100 / BW2952): pdxA (C4ZPX8)
- Escherichia coli (strain K12): pdxA (P19624)
- Escherichia coli (strain SE11): pdxA (B6HZ33)
- Escherichia coli (strain SMS-3-5 / SECEC): pdxA (B1LFY8)
- Escherichia coli O139:H28 (strain E24377A / ETEC): pdxA (A7ZHE5)
- Escherichia coli O157:H7: pdxA (P58713)
- Escherichia coli O157:H7 (strain EC4115 / EHEC): pdxA (B5YZ90)
- Escherichia coli O17:K52:H18 (strain UMN026 / ExPEC): pdxA (B7N7S7)
- Escherichia coli O6:H1 (strain CFT073 / ATCC 700928 / UPEC): pdxA (Q8FL95)
- Escherichia coli O7:K1 (strain IAI39 / ExPEC): pdxA (B7NHF8)
- Escherichia coli O8 (strain IAI1): pdxA (B7M0E9)
- Escherichia coli O81 (strain ED1a): pdxA (B7MNR1)
- Escherichia coli O9:H4 (strain HS): pdxA (A7ZW04)
- Escherichia fergusonii (strain ATCC 35469 / DSM 13698 / CCUG 18766 / IAM 14443 / JCM 21226 / LMG 7866 / NBRC 102419 / NCTC 12128 / CDC 0568-73): pdxA (B7LVS5)
- Geobacter metallireducens (strain ATCC 53774 / DSM 7210 / GS-15): pdxA (Q39Q58)
- Gloeothece citriformis (strain PCC 7424) (Cyanothece sp. (strain PCC 7424)): pdxA (B7KAA8)
- Gluconobacter oxydans (strain 621H) (Gluconobacter suboxydans): pdxA (Q5FNS3)
- Helicobacter acinonychis (strain Sheeba): pdxA (Q17ZN0)
- Helicobacter pylori (strain ATCC 700392 / 26695) (Campylobacter pylori): pdxA (O26103)
- Helicobacter pylori (strain DSM 105292 / G27): pdxA (B5Z9L3)
- Helicobacter pylori (strain HPAG1): pdxA (Q1CR24)
- Helicobacter pylori (strain J99 / ATCC 700824) (Campylobacter pylori J99): pdxA (Q9ZJ28)
- Helicobacter pylori (strain P12): pdxA (B6JP92)
- Helicobacter pylori (strain Shi470): pdxA (B2UVZ9)
- Herminiimonas arsenicoxydans: pdxA (A4G255)
- Hydrogenobaculum sp. (strain Y04AAS1): pdxA (B4U950)
- Janthinobacterium sp. (strain Marseille) (Minibacterium massiliensis): pdxA (A6SV12)
- Maricaulis maris (strain MCS10) (Caulobacter maris): pdxA (Q0AQC2)
- Marinobacter nauticus (strain ATCC 700491 / DSM 11845 / VT8) (Marinobacter aquaeolei): pdxA (A1U6F9)
- Mesorhizobium japonicum (strain LMG 29417 / CECT 9101 / MAFF 303099) (Mesorhizobium loti (strain MAFF 303099)): pdxA (Q984S6)
- Methylococcus capsulatus (strain ATCC 33009 / NCIMB 11132 / Bath): pdxA (Q3V8A3)
- Methylorubrum extorquens (strain CM4 / NCIMB 13688) (Methylobacterium extorquens): pdxA (B7KYJ1)
- Methylorubrum extorquens (strain PA1) (Methylobacterium extorquens): pdxA (A9VXC3)
- Methylorubrum populi (strain ATCC BAA-705 / NCIMB 13946 / BJ001) (Methylobacterium populi): pdxA (B1ZAJ4)
- Neisseria meningitidis serogroup A / serotype 4A (strain DSM 15465 / Z2491): pdxA (Q9JX42)
- Neisseria meningitidis serogroup B (strain ATCC BAA-335 / MC58): pdxA (Q9K1F9)
- Nostoc sp. (strain PCC 7120 / SAG 25.82 / UTEX 2576): pdxA (P58711)
- Novosphingobium aromaticivorans (Sphingomonas aromaticivorans): O85987
- Paracoccus denitrificans (strain Pd 1222): pdxA (A1B0G5)
- Pasteurella multocida (strain Pm70): PM1650 (Q9CKG8)
- Persephonella marina (strain DSM 14350 / EX-H1): pdxA (C0QTA7)
- Prosthecochloris aestuarii (strain DSM 271 / SK 413): pdxA (B4S6L0)
- Pseudoalteromonas atlantica (strain T6c / ATCC BAA-1087): pdxA (Q15QB2)
- Pseudoalteromonas translucida (strain TAC 125): pdxA (Q3IFD2)
- Pseudomonas aeruginosa (strain ATCC 15692 / DSM 22644 / CIP 104116 / JCM 14847 / LMG 12228 / 1C / PRS 101 / PAO1): PA2212 (Q9I1Q5), pdxA (Q9I5U4)
- Pseudomonas putida (strain ATCC 47054 / DSM 6125 / CFBP 8728 / NCIMB 11950 / KT2440): pdxA (Q88QT5)
- Pseudomonas syringae pv. tomato (strain ATCC BAA-871 / DC3000): pdxA (Q88A45)
- Ralstonia nicotianae (strain ATCC BAA-1114 / GMI1000) (Ralstonia solanacearum): pdxA (P58714)
- Rhizobium meliloti (strain 1021) (Ensifer meliloti) (Sinorhizobium meliloti): RB1464 (Q92TP3), pdxA (Q92QZ0)
- Rhodopirellula baltica (strain DSM 10527 / NCIMB 13988 / SH1): pdxA (Q7UMZ2)
- Rhodopseudomonas palustris (strain ATCC BAA-98 / CGA009): pdxA (Q3V7R9)
- Rhodopseudomonas palustris (strain TIE-1): pdxA (B3Q9S3)
- Roseobacter denitrificans (strain ATCC 33942 / OCh 114) (Erythrobacter sp. (strain OCh 114)) (Roseobacter denitrificans): pdxA (Q164G2)
- Ruegeria sp. (strain TM1040) (Silicibacter sp.): pdxA (Q1GI38)
- Saccharophagus degradans (strain 2-40 / ATCC 43961 / DSM 17024): pdxA (Q21MS9)
- Salmonella arizonae (strain ATCC BAA-731 / CDC346-86 / RSK2980): pdxA (A9MQG1)
- Salmonella typhi: pdxA (P58715)
- Salmonella typhimurium (strain LT2 / SGSC1412 / ATCC 700720): pdxA (P58717)
- Serratia proteamaculans (strain 568): pdxA (A8G9P1)
- Shewanella denitrificans (strain OS217 / ATCC BAA-1090 / DSM 15013): pdxA (Q12K60)
- Shewanella frigidimarina (strain NCIMB 400): pdxA (Q07YJ9)
- Shewanella oneidensis (strain ATCC 700550 / JCM 31522 / CIP 106686 / LMG 19005 / NCIMB 14063 / MR-1): pdxA (Q8EB94)
- Shigella boydii serotype 18 (strain CDC 3083-94 / BS512): pdxA (B2U260)
- Shigella boydii serotype 4 (strain Sb227): pdxA (Q326I1)
- Shigella dysenteriae serotype 1 (strain Sd197): pdxA (Q32K42)
- Shigella flexneri: pdxA (Q83SQ1)
- Shigella flexneri serotype 5b (strain 8401): pdxA (Q0T8E3)
- Shigella sonnei (strain Ss046): pdxA (Q3Z5V7)
- Sodalis glossinidius (strain morsitans): pdxA (Q2NVX5)
- Stenotrophomonas maltophilia (strain K279a): pdxA (B2FPG6)
- Stenotrophomonas maltophilia (strain R551-3): pdxA (B4SK42)
- Stutzerimonas stutzeri (strain A1501) (Pseudomonas stutzeri): pdxA (A4VHI1)
- Sulfurihydrogenibium sp. (strain YO3AOP1): pdxA (B2V9E6)
- Sulfurimonas denitrificans (strain ATCC 33889 / DSM 1251) (Thiomicrospira denitrificans (strain ATCC 33889 / DSM 1251)): pdxA (Q30S58)
- Synechococcus sp. (strain JA-2-3B'a(2-13)) (Cyanobacteria bacterium Yellowstone B-Prime): pdxA (Q2JKQ8)
- Synechococcus sp. (strain JA-3-3Ab) (Cyanobacteria bacterium Yellowstone A-Prime): pdxA (Q2JSC8)
- Synechococcus sp. (strain RCC307): pdxA (A5GPX7)
- Synechocystis sp. (strain ATCC 27184 / PCC 6803 / Kazusa): pdxA (Q55982)
- Syntrophobacter fumaroxidans (strain DSM 10017 / MPOB): pdxA (A0LIN6)
- Thermosynechococcus vestitus (strain NIES-2133 / IAM M-273 / BP-1): pdxA (Q8DHB4)
- Thioalkalivibrio sulfidiphilus (strain HL-EbGR7): pdxA (B8GMX6)
- Trichlorobacter lovleyi (strain ATCC BAA-1151 / DSM 17278 / SZ) (Geobacter lovleyi): pdxA (B3E252)
- Vibrio cholerae serotype O1 (strain ATCC 39315 / El Tor Inaba N16961): pdxA (Q9KUS1)
- Vibrio parahaemolyticus serotype O3:K6 (strain RIMD 2210633): pdxA (Q87ST5)
- Vibrio vulnificus (strain CMCP6): pdxA (Q8DED3)
- Vibrio vulnificus (strain YJ016): pdxA (Q7MP85)
- Wigglesworthia glossinidia brevipalpis: pdxA (Q8D3I2)
- Xanthobacter versatilis: pdxA (A7IJ81)
- Xanthomonas campestris pv. campestris (strain 8004): pdxA (Q4UR40)
- Xanthomonas campestris pv. campestris (strain ATCC 33913 / DSM 3586 / NCPPB 528 / LMG 568 / P 25): pdxA (Q8PCE2)
- Xanthomonas campestris pv. campestris (strain B100): pdxA (B0RUI2)
- Xanthomonas citri pv. citri (strain 306): pdxA (Q8PP24)
- Xanthomonas oryzae pv. oryzae (strain PXO99A): pdxA (B2SPT4)
- Xylella fastidiosa (strain 9a5c): pdxA (Q9PF39)
- Xylella fastidiosa (strain Temecula1 / ATCC 700964): pdxA (Q87AJ1)
- Yersinia enterocolitica serotype O:8 / biotype 1B (strain NCTC 13174 / 8081): pdxA (A1JJF5)
- Yersinia pestis: pdxA (P58719)
- Yersinia pestis bv. Antiqua (strain Angola): pdxA (A9QZY9)
- Yersinia pseudotuberculosis serotype I (strain IP32953): pdxA (Q3V7Q4)
- Yersinia pseudotuberculosis serotype IB (strain PB1/+): pdxA (B2K488)
- Yersinia pseudotuberculosis serotype O:1b (strain IP 31758): pdxA (A7FMC0)
- Yersinia pseudotuberculosis serotype O:3 (strain YPIII): pdxA (B1JKY2)
- Zymomonas mobilis subsp. mobilis (strain ATCC 31821 / ZM4 / CP4): pdxA (Q5NMX3)
